Type: natural product, approved drug

Targets:
CB1 receptor [CNR1] (allosteric modulator, negative; human; PMID 26218440)
GPR18 [GPR18] (agonist, partial agonist; pEC50 4.3; human; PMID 21595653)
GPR55 [GPR55] (antagonist; pIC50 6.3-6.5; human; PMID 17876302, 21079038)
Nav1.1 [SCN1A] (channel blocker; pIC50 4.9; human; PMID 30219789)
Nav1.1 [SCN1A] (channel blocker; pIC50 5.5; human; PMID 30219789)
Nav1.2 [SCN2A] (channel blocker; pIC50 5.5; human; PMID 30219789)
Nav1.3 [SCN3A] (channel blocker; pIC50 5.5; human; PMID 30219789)
Nav1.4 [SCN4A] (channel blocker; pIC50 5.7; human; PMID 30219789)
Nav1.4 [SCN4A] (channel blocker; pIC50 5.0; human; PMID 33836525)
Nav1.5 [SCN5A] (channel blocker; pIC50 5.4; human; PMID 30219789)
Nav1.6 [SCN8A] (channel blocker; pIC50 5.5; human; PMID 30219789)
Nav1.7 [SCN9A] (channel blocker; pIC50 5.5-6.7; human; PMID 30219789, 37330538)
Nav1.8 [Scn10a] (channel blocker; pIC50 5.7; mouse; PMID 39835903)
TRPA1 [Trpa1] (activator, agonist; pEC50 6.3; rat; PMID 32880179)
TRPM8 [Trpm8] (channel blocker, antagonist, non-selective; pIC50 5.6; rat; PMID 32880179)
TRPV2 [TRPV2] (activator, activation, non-selective; pEC50 4.5; human; PMID 18550765)
TRPV2 [Trpv2] (activator, activation; pEC50 5.4; rat; PMID 18550765)
TRPV3 [Trpv3] (activator, activation, non-selective; pEC50 5.4; rat; PMID 21726418)

Ligand: cannabidiol